Pathway figure: WNT/Beta-catenin signaling pathway
Paper: The Roles of WNT Signaling Pathways in Skin Development and Mechanical-Stretch-Induced Skin Regeneration. Ruoxue Bai, et al. Biomolecules. 2023 Dec;13(12). PMC10741662, F1
Automatic matches of the figure's words to Homo sapiens gene names (unchecked): CDH1, APCDD1, LRP5, LRP6, APC, CTNNB1

Caption: WNT/β-catenin signaling pathway. In the absence of WNT signaling, β-catenin forms complexes with several other proteins in the cytoplasm, including APC, Axin, CK, and GSK-3β, leading to the compound phosphorylation and degradation of free β-catenin in the cytoplasm. In the presence of WNT signaling, WNT can bind to the FZ/LRP5/6 complex and recruit Axin to phosphorylated Dsh. This behavior can inhibit GSK3 activity and prevent the degradation of β-catenin by the APC/Axin/GSK-3β complex, thereby increasing free β-catenin in the cytoplasm. B-catenin translocates to the nucleus through nuclear pores and forms complexes with TCF/LEF to activate downstream target gene transcription, thereby promoting cell proliferation. The primary regulators of the WNT/β-catenin signaling pathway are DKK, SFRP, and APCDD1. DKK belongs to a family of secreted WNT inhibitors that attenuate WNT/β-catenin signaling by binding to and internalizing LRP5/6 coreceptors on the cell surface. The SFRP family can combine with the FZ receptor or WNT ligands, enable antagonism or excitement, and adjust the WNT signaling pathway. APCDD1 is a membrane-bound glycoprotein in HFs. APCDD1 decreases WNT signaling by binding to both LRP5 and WNT3a
